Curated chemical-gene interactions, Comparative Toxicogenomics Database
Organism: Neotoma lepida

The compound results in increased expression of mRNA:
- ADHFE1, AKR1B10, AKR1C12, AKR1C19, ALDH1B1, ALDH2, ALDH5A1, ALDH6A1, ALDH7A1, ALDH9A1, CBR1, CCS, COMTD1, CYP1A2, CYP2A2, CYP2A3, CYP2D2, CYP2E1, CYP3A9, FMO1, FMO2, GPX1, GSTA2, GSTA4, GSTM1, GSTM2, GSTM5, GSTM5L, GSTT2, LRTOMT, MAOA, MAOB, MGST3, NDUFA3, PTGR3, RDH14, SAT1, SAT2, SOD1, SULT1A1, SULT5A1, UGT2A1, UGT2B37 (PMID 19389177)

Compound: Creosote (MeSH D003407)
